Curated chemical-gene interactions, Comparative Toxicogenomics Database
Organism: Homo sapiens

Interactions in context:
- the compound inhibits the reaction [Tobacco Smoke Pollution results in increased expression of CYP1A1 mRNA] (PMID 30856093)

Effects on cell and tissue processes:
- the compound inhibits the reaction [Tobacco Smoke Pollution results in decreased cellular metabolic process], in Keratinocytes, Cell Line (PMID 30856093)
- the compound inhibits the reaction [Tobacco Smoke Pollution results in increased protein oxidation], in Keratinocytes, Cell Line, Intracellular Space (PMID 30856093)
- the compound inhibits the reaction [Tobacco Smoke Pollution results in increased protein oxidation], in Epidermis, Keratinocytes, Cells, Cultured (PMID 30856093)
- the compound inhibits the reaction [Tobacco Smoke Pollution results in increased reactive oxygen species biosynthetic process], in Keratinocytes, Cell Line, Intracellular Space (PMID 30856093)

Compound: sacran (MeSH C571099)
